MNXR205246: reaction in the MetaNetX namespace

Reaction: NADH (MNXM10) + 12-hydroxyeicosatetraenoate (MNXM1368130) + 2 H(+) (MNXM1) = 12R-HETrE (MNXM33308) + NAD(+) (MNXM8)
Mass and charge balanced.
Compounds:
- NADH (MNXM10; chebi:57945), C21H27N7O14P2, charge -2, SMILES NC(=O)C1=CN([C@@H]2O[C@H](COP(=O)([O-])OP(=O)([O-])OC[C@H]3O[C@@H](N4C=NC5=C4N=CN=C5N)[C@H](O)[C@@H]3O)[C@@H](O)[C@H]2O)C=CC1
- 12-hydroxyeicosatetraenoate (MNXM1368130; biggM:CE0347), C20H31O3, charge -1, SMILES CCCCC/C=C\CC(O)/C=C\C=C/C/C=C/CCCC(=O)[O-]
- H(+) (MNXM1; mnx:PROTON), H, charge 1, SMILES [H+]
- 12R-HETrE (MNXM33308; chebi:184584), C20H34O3, charge 0, SMILES CCCCC/C=C\C[C@H](O)CC/C=C\C/C=C\CCCC(=O)O
- NAD(+) (MNXM8; chebi:57540), C21H26N7O14P2, charge -1, SMILES NC(=O)C1=CC=C[N+]([C@@H]2O[C@H](COP(=O)([O-])OP(=O)([O-])OC[C@H]3O[C@@H](N4C=NC5=C4N=CN=C5N)[C@H](O)[C@@H]3O)[C@@H](O)[C@H]2O)=C1

The same reaction in each source database:
- VMH HMR_1074: h + Nicotinamide adenine dinucleotide - reduced + 12-hydroxyeicosatetraenoate => Nicotinamide adenine dinucleotide + 12R-Hydroxy-5Z,8Z,12Z-Eicosatrienoic Acid
